Kinetic measurements of one enzymatic reaction
Methanocaldococcus jannaschii: homoaconitate hydratase (EC 4.2.1.36), hacA (Q58409), hacB (Q58667), hacB (Q58667). Source: Methanogen homoaconitase catalyzes both hydrolyase reactions in coenzyme B biosynthesis (PMID 18765671).
  forward direction; rate law Michaelis-Menten; recombinant; pH 9, 60 °C; Km(cis-Homo(4)-aconitate) 0.000175 ± 3.9e-05 M, concentration(unknown compound) 0.02 mg/ml, Vmax 8.5e-05 ± 5e-06 mol s^-1 g^-1, kcat 5.6 s^-1, kcat/Km(cis-Homo(4)-aconitate) 3.2e+04 M^-1 s^-1

Reaction: H2O + cis-Homo(4)-aconitate <-> Homo(4)-citrate (SABIO-RK)